Possible Homo sapiens genes, matched automatically to the figure's text: KYNU, ACMSD, KMO, HAAO, QPRT

Caption: The tryptophan-kynurenine metabolic pathway. TRP, tryptophan; IDO, indoleamine 2,3-dioxygenase; TDO, tryptophan 2,3-dioxygenase; N-fKYN, N-formyl-kynurenine; AA, anthranilate acid; KYNU, kynureninase; KYN, kynurenine; KAT, kynurenine aminotransferase; KYNA, kynerunic acid; KMO, kynurenine 3-monooxygenase; 3-HK, 3-hydroxykynurenine; HAAH, 3-hydroxyanthranilic acid 3,4-hydroxylase; 3-HAA, 3-hydroxyanthranilic acid; HAAO, 3-hydroxyanthranilicacid 3,4-dioxygenase; AMS, 2-aminomuconic-6-semialdehyde; ACMSD, 2-amino-3-carboxymuconate-6-semialdehydedecarboxylase; ACMS, 2-amino-3-carboxymuconate-6-semialdehyde; AMSD, 2-aminomuconic-6-semialdehyde dehydrogenase; QUIN, quinolinic acid; QPRT, quinolinate phosphoribosyltransferase; PIC, picolinic acid; NAD+, nicotinamide-adenine-dinucleotide
Paper: Tryptophan-kynurenine metabolism: a link between the gut and brain for depression in inflammatory bowel disease. Li-Ming Chen, et al. J Neuroinflammation. 2021;18:135. PMC8204445, F1
Pathway figure: Tryptophan-kynurenine metabolism: a link between the gut and brain for depression in inflammatory bowel disease
